7BS N2-guanosine RNA methyltransferases
Organism: Homo sapiens
Source: HGNC, mainclass

Members (3):
1. THUMPD2, THUMPD3, TRMT11